# haptoglobin
KEGG ortholog K16142
Symbol: HP

Functional classification:
KEGG Orthology (KO) > Brite Hierarchies > Protein families: metabolism > Peptidases and inhibitors
KEGG Orthology (KO) > Brite Hierarchies > Protein families: signaling and cellular processes > Exosome
Peptidases and inhibitors > Serine peptidases > Family S1: chymotrypsin family
Exosome > Exosomal proteins > Exosomal proteins of other cancer cells

Genes in model organisms:
Homo sapiens (human): HP
Mus musculus (house mouse): Hp
Rattus norvegicus (rat): Hp
Danio rerio (zebrafish): hp

References:
Levy AP et al. Haptoglobin: basic and clinical aspects. Antioxid Redox Signal 12:293-304 (2010) PMID:19659435
Nielsen MJ and Moestrup SK. Receptor targeting of hemoglobin mediated by the haptoglobins: roles beyond heme scavenging. Blood 114:764-71 (2009) PMID:19380867
